MNXR164745: reaction in the MetaNetX namespace

Reaction: 7-demethylmitomycin B = carbamoylated 9alpha-mitosane core
Not balanced or not checked.
Compounds:
- 7-demethylmitomycin B (MNXM1107806; chebi:85418), C15H17N3O6, charge 0, SMILES CC1=C(O)C(=O)C2=C(C1=O)N1C[C@H]3[C@H](N3C)[C@]1(O)[C@H]2COC(N)=O
- carbamoylated 9alpha-mitosane core (MNXM819322; metacycM:CPD-21970), C14H17N3O6, charge 0, SMILES NC(=O)OC[C@H]1C2=C(O)C=C(C(=O)[O-])C=C2N2C[C@H]([NH3+])[C@@H](O)C12

The same reaction in each source database:
- MetaCyc RXN-20326: carbamoylated 9alpha-mitosane core => 6-demethylmitomycin B
